glycoursodeoxycholic acid
Homo sapiens, Comparative Toxicogenomics Database, MeSH C024033

Glycoursodeoxycholic acid results in decreased expression of protein:
- EDN1 (PMID 15556138)

Interactions in context:
- CYP3A4 protein results in increased hydroxylation of glycoursodeoxycholic acid (PMID 36473578)
- Sodium deficiency inhibits the reaction [SLC10A1 protein results in increased uptake of glycoursodeoxycholic acid] (PMID 34079822)
- Sodium deficiency inhibits the reaction [SLC10A2 protein results in increased uptake of glycoursodeoxycholic acid] (PMID 34079822)
- [glycoursodeoxycholic acid co-treated with Dexamethasone] results in increased expression of SLC4A2 mRNA alternative form (PMID 18188457)

Effects on cell and tissue processes:
- [deoxynivalenol affects bile acid and bile salt transport] which results in decreased transport of glycoursodeoxycholic acid, in Caco-2 Cells (PMID 35224661)
- [Ethanol affects bile acid metabolic process] which results in decreased abundance of glycoursodeoxycholic acid, in Hepatocytes, Cell Line, Tumor (PMID 35149083)
- [aristolochic acid I affects cellular metabolic process] which results in increased abundance of glycoursodeoxycholic acid, in Kidney, Cell Line (PMID 33212167)
